Organism: Homo sapiens
Source: OmniPath curated transcription factor targets

Targets, with the resources that list them (1):
- FCGR3B (Fc gamma receptor IIIb): CollecTRI, GOA, SIGNOR; PMID 11470777

Transcription factor: ZNF140 (zinc finger protein 140)
